MMP25
Type: protein
Organism: Homo sapiens
Identifier: Q9NPA2
Protein name: Matrix metalloproteinase-25

Targets:
- MMP25 up-regulates ECM_disassembly (phenotype) (indirect). PMID 17318226
- MMP25 down-regulates ECM (stimulus) (indirect). PMID 17318226
- MMP25 up-regulates the activity of MMP2 by cleavage at Asn66, Asn109. PMID 14583471